RBM15: innate immunity interactions
Curated in InnateDB. Organism: Homo sapiens.

EGR1 interacts with RBM15 (physical association; RBM15 dna). chromatin immunoprecipitation array, monocyte, peripheral blood, PMID 19374776
RBM15 interacts with ELAVL1 (physical association; RBM15 rna). anti bait coimmunoprecipitation, epithelial cell, cervical cancer cell line, PMID 19322201